(3E)-undec-2-enoyl-CoA (cpd34021) in ModelSEED biochemistry

formula C32H50N7O17P3S, charge -4, mass 929.765; SMILES CCCCCCCC/C=C/C(=O)SCCNC(=O)CCNC(=O)[C@H](O)C(C)(C)COP(=O)([O-])OP(=O)([O-])OC[C@H]1O[C@@H](n2cnc3c(N)ncnc32)[C@H](O)[C@@H]1OP(=O)([O-])[O-]; InChIKey CAVMKINPGRCURL-PHHHIDLGSA-J

Synonyms: (2E)-undec-2-enoyl-CoA; (E)-2-undecenoyl-CoA(4-); (E)-2-undecenoyl-coenzyme A(4-); 2-trans-undecenoyl-CoA; 2E-undecenoyl-CoA; 3'-phosphonatoadenosine 5'-{3-[(3R)-3-hydroxy-2,2-dimethyl-4-oxo-4-({3-oxo-3-[(2-{[(2E)-undec-2-enoyl]sulfanyl}ethyl)amino]propyl}amino)butyl] diphosphate}; trans-2-undecenoyl-CoA; trans-2-undecenoyl-coenzyme A(4-)

MetaCyc CPD-15656; ChEBI 77548

Formed in:
- (3E)-undec-3-enoyl-CoA <=> (3E)-undec-2-enoyl-CoA (rxn41686, EC 5.3.3.8)
- (3R)-hydroxy-undecanoyl-CoA <=> H2O + (3E)-undec-2-enoyl-CoA (rxn43616)
- H+ + undecanoyl-CoA + oxidized [electron-transfer flavoprotein] <=> Reduced electron-transferring flavoprotein + (3E)-undec-2-enoyl-CoA (rxn52573)
Consumed in:
- FADH2 + (3E)-undec-2-enoyl-CoA => FAD + undecanoyl-CoA (rxn51263)